Data on one enzyme class from the literature (BRENDA) (part 2 of 3)
Reaction: ATP + adenylyl sulfate = ADP + 3'-phosphoadenylyl sulfate

Deyrup, A.T.; Krishnan, S.; Singh, B.; Schwartz, N.B. Activity and stability of recombinant bifunctional rearranged and monofunctional domains of ATP-sulfurylase and adenosine 5'-phosphosulfate kinase (1999), J. Biol. Chem., 274, 10751-10757.
Organisms: Mus musculus
Substrates and products: ATP + adenosine 5-phosphosulfate -> ADP + 3'-phosphoadenosine 5'-phosphosulfate (i.e. adenylylsulfate or APS; product: i.e. 3'-phosphoadenylylsulfate or PAPS, via a phosphorylated enzyme intermediate)
Specific activity: 0.00016 µmol/min/mg (recombinant enzyme)
Thermal stability: 37 °C (no loss of activity after 2 h, recombinant enzyme)
Cloning: expresssion in Escherichia coli

MacRae, I.J.; Segel, I.H. Adenosine 5'-phosphosulfate (APS) kinase: diagnosing the mechanism of substrate inhibition (1999), Arch. Biochem. Biophys., 361, 277-282.
Organisms: Penicillium chrysogenum
Substrates and products: ATP + adenosine 5-phosphosulfate -> ADP + 3'-phosphoadenosine 5'-phosphosulfate (i.e. adenylylsulfate or APS; product: i.e. 3'-phosphoadenylylsulfate or PAPS, via a phosphorylated enzyme intermediate); ATP + adenylyl sulfate <=> ADP + 3'-phosphoadenylyl sulfate
Inhibitors (-): adenosine 5'-phosphosulfate
Ki: 0.013 mM for adenosine 5'-phosphosulfate (pH 8.1, 30°C)
KM: 0.0008 mM for adenosine 5'-phosphosulfate (pH 8.1, 30°C); 0.8 mM for ATP (pH 8.1, 30°C); 0.8 mM for ATP (ATP in form of MgATP2-)

Venkatachalam, K.V.; Fuda, H.; Koonin, E.V.; Strott, C.A. Site-selected mutagenesis of a conserved nucleotide binding HXGH motif located in the ATP sulfurylase domain of human bifunctional 3'-phosphoadenosine 5'-phosphosulfate synthase (1999), J. Biol. Chem., 274, 2601-2604.
Organisms: Homo sapiens
Substrates and products: ATP + adenosine 5-phosphosulfate -> ADP + 3'-phosphoadenosine 5'-phosphosulfate (i.e. adenylylsulfate or APS; product: i.e. 3'-phosphoadenylylsulfate or PAPS, via a phosphorylated enzyme intermediate)
Variants: G427A (slightly lower APS kinase activity than wild-type); G427A/H428A (no APS kinase activity); H425A (no APS kinase activity); H428A (no APS kinase activity); N426K (2fold higher APS kinase activity than wild-type)
Purification: Ni2+-column, recombinant enzyme

Satishchandran, C.; Markham, G.D. Mechanistic studies of Escherichia coli adenosine-5'-phosphosulfate kinase (2000), Arch. Biochem. Biophys., 378, 210-215.
Organisms: Escherichia coli
Reaction and mechanism: ATP + adenylyl sulfate = ADP + 3'-phosphoadenylyl sulfate (kinetic scheme for APS kinase)
Substrates and products: adenosine 5'-O-(3-thiotriphosphate) + adenosine 5-phosphosulfate -> ADP + 3'-thiophosphoadenosine 5'-phosphosulfate (535fold lower Vmax than with ATP); ADP + 3'-phosphoadenylyl sulfate <=> ATP + adenylyl sulfate; ATP + adenosine 5'-O-(2-fluorodiphosphate) -> ADP + 3'-phosphoadenosine 5'-O-(2-fluorodiphosphate) (15fold lower Vmax than with adenosine 5-phosphosulfate); ATP + adenosine 5-phosphosulfate -> ADP + 3'-phosphoadenosine 5'-phosphosulfate (i.e. adenylylsulfate or APS; product: i.e. 3'-phosphoadenylylsulfate or PAPS, via a phosphorylated enzyme intermediate)
Metals and ions: Mg2+ (affinity for adenosine 5'-phosphosulfate decreases by 15fold in the absence of Mg2+); Mn2+ (1 Mn2+ ion per subunit in the absence of substrate, 2 Mn2+ bind per subunit when APS or the ATP analog 5'-adenylylimidodiphosphate are present, afffinity for Mn2+ increases 23fold when the enzyme is phosphorylated); enzyme uses multiple metal ions to catalyze phosphoryl group transfer
KM: 0.0005 mM for adenosine 5'-phosphosulfate (pH 8.0); 0.06 mM for adenosine 5'-O-(3-thiotriphosphate) (pH 8.0); 0.13 mM for ADP (ADP in form of MgADP-); 0.37 mM for 3'-phosphoadenosine 5'-phosphosulfate
kcat: 0.09 s-1 for adenosine 5'-O-(3-thiotriphosphate) (pH 8.0)

Xu, Z.H.; Otterness, D.M.; Freimuth, R.R.; Carlini, E.J.; Wood, T.C.; Mitchell, S.; Moon, E.; Kim, U.J.; Xu, J.P.; Siciliano, M.J.; Weinshilboum, R.M. Human 3'-phosphoadenosine 5'-phosphosulfate synthetase 1 (PAPSS1) and PAPSS2: gene cloning, characterization and chromosomal localization (2000), Biochem. Biophys. Res. Commun., 268, 437-444.
Organisms: Homo sapiens
Substrates and products: ATP + adenosine 5-phosphosulfate -> ADP + 3'-phosphoadenosine 5'-phosphosulfate (i.e. adenylylsulfate or APS; product: i.e. 3'-phosphoadenylylsulfate or PAPS, via a phosphorylated enzyme intermediate)
Inhibitors (-): NaClO3 (6.57 mM, 50% inhibition of brain PAPSS activity, 3.26 mM, 50% inhibition of liver PAPSS)
Localisation: cytosol
Source tissue: brain (major isoform PAPSS 2); liver (major isoform PAPSS1)

Lillig, C.H.; Schiffmann, S.; Berndt, C.; Berken, A.; Tischka, R.; Schwenn, J.D. Molecular and catalytic properties of Arabidopsis thaliana adenylyl sulfate (APS)-kinase (2001), Arch. Biochem. Biophys., 392, 303-310.
Organisms: Arabidopsis thaliana
Substrates and products: ATP + adenosine 5-phosphosulfate -> ADP + 3'-phosphoadenosine 5'-phosphosulfate (i.e. adenylylsulfate or APS; product: i.e. 3'-phosphoadenylylsulfate or PAPS, via a phosphorylated enzyme intermediate)
Activators (+): dithiothreitol (activity declines rapidly in the absence of dithiothreitol); high ionic strength (maximal activity at a high concentration of buffer-salts either alone or plus dithiothreitol and thioredoxin 1 from Escherichia coli); thioredoxin (essential for activity)
Inhibitors (-): adenosine 5'-phosphosulfate (uncompetitive inhibition above 0.001 mM); EDTA (complete inhibition)
Ki: 0.0045 mM for adenosine 5'-phosphosulfate (pH 7.4, 25°C)
KM: 0.00014 mM for adenosine 5'-phosphosulfate (pH 7.4, 25°C); 0.147 mM for ATP (pH 7.4, 25°C)
Localisation: chloroplast
Variants: S182C (similar catalytic activity as wild-type); S182F (similar catalytic activity as wild-type)
Subunits: x * 31977, deduced from nucleotide sequence
Molecular weight: 31977 Da (x * 31977, deduced from nucleotide sequence)
Stability: recombinant enzyme is rapidly inactivated by dialysis, dilution or freezing even in the presence of glycerol
Cloning: expression in Escherichia coli

Fuda, H.; Shimizu, C.; Lee, Y.C.; Akita, H.; Strott, C.A. Characterization and expression of human bifunctional 3'-phosphoadenosine 5'-phosphosulphate synthase isoforms (2002), Biochem. J., 365, 497-504.
Organisms: Cavia porcellus, Homo sapiens
Substrates and products: ATP + adenosine 5-phosphosulfate -> ADP + 3'-phosphoadenosine 5'-phosphosulfate (i.e. adenylylsulfate or APS; product: i.e. 3'-phosphoadenylylsulfate or PAPS, via a phosphorylated enzyme intermediate) [Homo sapiens, Cavia porcellus]
KM: 0.08 mM for ATP (pH 8.0, 37°C, PAPSS 1) [Homo sapiens]; 0.36 mM for ATP (pH 8.0, 37°C, PAPSS 2b) [Homo sapiens]; 0.38 mM for ATP (pH 8.0, 37°C, PAPSS 2a) [Homo sapiens]
kcat: 1.7 s-1 for ATP (pH 8.0, 37°C, PAPSS 1) [Homo sapiens]; 2.3 s-1 for ATP (pH 8.0, 37°C, PAPSS 2a) [Homo sapiens]; 4.4 s-1 for ATP (pH 8.0, 37°C, PAPSS 2b) [Homo sapiens]
Source tissue: adrenal gland (PAPSS 1, 2a and 2b) [Homo sapiens]; bone marrow (PAPSS 1) [Homo sapiens]; brain (PAPSS 1) [Homo sapiens]; cartilage (PAPSS 1 is the predominant isoform in adults) [Homo sapiens, Cavia porcellus]; colon (PAPSS 1, 2a and 2b) [Homo sapiens]; kidney (PAPSS 1, 2a and 2b) [Homo sapiens]; liver (PAPSS 1, 2a and 2b) [Homo sapiens]; lung (PAPSS 1, 2a and 2b) [Homo sapiens]; ovary (PAPSS 1, 2a and 2b) [Homo sapiens]; placenta (PAPSS 1, 2a and 2b) [Homo sapiens]; prostate (PAPSS 1) [Homo sapiens]; small intestine (PAPSS 1, 2a and 2b) [Homo sapiens]; spleen (PAPSS 1, 2a and 2b) [Homo sapiens]; stomach (PAPSS 1) [Homo sapiens]; thymus (PAPSS 1) [Homo sapiens]; thyroid gland (PAPSS 1, 2a and 2b) [Homo sapiens]

Shen, Y.; Sharma, P.; da Silva, F.G.; Ronald, P. The Xanthomonas oryzae pv. oryzae raxP and raxQ genes encode an ATP sulphurylase and adenosine-5'-phosphosulphate kinase that are required for AvrXa21 avirulence activity (2002), Mol. Microbiol., 44, 37-48.
Organisms: Sinorhizobium meliloti, Xanthomonas oryzae
Natural substrates and products: ATP + adenosine 5-phosphosulfate -> ADP + 3'-phosphoadenosine 5'-phosphosulfate (enzyme is involved in cysteine synthesis and sulfate assimilation, enzyme is required for activity of the avirulence rice resistant protein AvrXa21) [Xanthomonas oryzae]
Substrates and products: ATP + adenosine 5-phosphosulfate -> ADP + 3'-phosphoadenosine 5'-phosphosulfate (i.e. adenylylsulfate or APS; product: i.e. 3'-phosphoadenylylsulfate or PAPS, via a phosphorylated enzyme intermediate) [Sinorhizobium meliloti, Xanthomonas oryzae]
Cloning: expression in Escherichia coli cysD-mutant [Xanthomonas oryzae]

Lansdon, E.B.; Segel, I.H.; Fisher, A.J. Ligand-induced structural changes in adenosine 5'-phosphosulfate kinase from Penicillium chrysogenum (2002), Biochemistry, 41, 13672-13680.
Organisms: Penicillium chrysogenum
Reaction and mechanism: ATP + adenylyl sulfate = ADP + 3'-phosphoadenylyl sulfate (enzyme follows a compulsory ordered mechanism in which MgATP2- binds before APS, and PAPS leaves before MgADP-)
Substrates and products: ATP + adenosine 5-phosphosulfate -> ADP + 3'-phosphoadenosine 5'-phosphosulfate (i.e. adenylylsulfate or APS; product: i.e. 3'-phosphoadenylylsulfate or PAPS, via a phosphorylated enzyme intermediate)
Inhibitors (-): adenosine 5'-phosphosulfate (adenosine 5'-phosphosulfate can bind to E-MgADP forming a catalytically inactive E-MgADP-APS ternary complex)
Subunits: dimer (2 * 23670)
Molecular weight: 23670 Da (2 * 23670)
Crystal structure: crystals are grown in 1.7 M NaH2PO4, 300 mM K2HPO4 and 100 mM Na-succinate, pH 4.0 by hanging drop vapor diffusion at room temperature, crystal structure of E-ADP-APS ternary complex at 1.43 A, crystal structure of E-ADP binary complex at 2.0 A

Venkatachalam, K.V. Human 3'-phosphoadenosine 5'-phosphosulfate (PAPS) synthase: biochemistry, molecular biology and genetic deficiency (2003), IUBMB Life, 55, 1-11.
Organisms: Caenorhabditis elegans, Cavia porcellus, Danio rerio, Drosophila melanogaster, Homo sapiens, Mus musculus, Takifugu rubripes, Urechis caupo, Candida elegans
Natural substrates and products: ATP + adenosine 5-phosphosulfate -> ADP + 3'-phosphoadenosine 5'-phosphosulfate (enzyme is involved in sulfation of cartilaginous chondroitin sulfate, reduced enzyme activity causes brachymorphism) [Mus musculus]; ATP + adenosine 5-phosphosulfate -> ADP + 3'-phosphoadenosine 5'-phosphosulfate (PAPSS 1 is essential for the sulfonation of mucin like glycoproteins such as GlyCAM-1, CD34 and MAdCAM-1 in high endothelial venules) [Homo sapiens]
Substrates and products: ATP + adenosine 5-phosphosulfate -> ADP + 3'-phosphoadenosine 5'-phosphosulfate (i.e. adenylylsulfate or APS; product: i.e. 3'-phosphoadenylylsulfate or PAPS, via a phosphorylated enzyme intermediate) [Mus musculus, Homo sapiens, Urechis caupo, Cavia porcellus, Candida elegans, Drosophila melanogaster, Danio rerio, Takifugu rubripes]
Source tissue: brain [Homo sapiens]; brain (high expression of PAPSS 1) [Homo sapiens]; cartilage [Homo sapiens]; cartilage (high expression of PAPSS 2) [Homo sapiens]; liver [Homo sapiens]; liver (predominantly PAPS2) [Homo sapiens]; liver (high expression of PAPSS 2) [Homo sapiens]; skin (PAPSS 1) [Homo sapiens]
Variants: G427A [Homo sapiens]; G79R (reduced APS kinase activity) [Mus musculus]; H425A [Homo sapiens]; H428A [Homo sapiens]; N426K [Homo sapiens]

Harjes, S.; Scheidig, A.; Bayer, P. Expression, purification and crystallization of human 3'-phosphoadenosine-5'-phosphosulfate synthetase 1 (2004), Acta Crystallogr. Sect. D, 60, 350-352.
Organisms: Homo sapiens
Natural substrates and products: ATP + adenosine 5'-phosphosulfate -> ADP + 3'-phosphoadenosine 5'-phosphosulfate (synthesis of the important sulfate donor 3'-phosphoadenosine 5'-phosphosulfate from ATP and sulfate)
Substrates and products: ATP + adenosine 5'-phosphosulfate -> ADP + 3'-phosphoadenosine 5'-phosphosulfate
Subunits: dimer (2 * 716000, MALDI-TOF mass spectrometry, native mass by gel filtration)
Molecular weight: 162000 Da (gel filtration); 716000 Da (2 * 716000, MALDI-TOF mass spectrometry, native mass by gel filtration)
Crystal structure: hanging drop vapor diffusion method
Cloning: expressed as His-tag fusion protein in Escherichia coli BL21(DE3)
Purification: recombinant protein using His-tag

Xu, Z.H.; Thomae, B.A.; Eckloff, B.W.; Wieben, E.D.; Weinshilboum, R.M. Pharmacogenetics of human 3'-phosphoadenosine 5'-phosphosulfate synthetase 1 (PAPSS1): gene resequencing, sequence variation, and functional genomics (2003), Biochem. Pharmacol., 65, 1787-1796.
Organisms: Homo sapiens
Natural substrates and products: ATP + adenosine 5'-phosphosulfate -> ADP + 3'-phosphoadenosine 5'-phosphosulfate (involved in the synthesis of the important sulfate donor 3'-phosphoadenosine 5'-phosphosulfate from ATP and sulfate, inactivating mutations of PAPSS2 causes skeletal disorders)
Substrates and products: ATP + adenosine 5'-phosphosulfate -> ADP + 3'-phosphoadenosine 5'-phosphosulfate
Source tissue: brain
Variants: E531Q (identified as naturally occurring mutation, E531Q found in a single sample of an African-Americans subject, almost no effect of mutations when expressed in COS-1 or HEK293 cells); R333C (identified as naturally occurring mutation, R333C found exclusively in Caucasian-Americans DNA, almost no effect of mutations when expressed in COS-1 or HEK293 cells)
Cloning: expressed in COS-1 and HEK293 cells

Lansdon, E.B.; Fisher, A.J.; Segel, I.H. Human 3'-phosphoadenosine 5'-phosphosulfate synthetase (isoform 1, brain): kinetic properties of the adenosine triphosphate sulfurylase and adenosine 5'-phosphosulfate kinase domains (2004), Biochemistry, 43, 4356-4365.
Organisms: Homo sapiens
Natural substrates and products: ATP + adenosine 5'-phosphosulfate -> ADP + 3'-phosphoadenosine 5'-phosphosulfate (synthesis of the important sulfate donor 3'-phosphoadenosine 5'-phosphosulfate from ATP and sulfate)
Substrates and products: ATP + adenosine 5'-phosphosulfate -> ADP + 3'-phosphoadenosine 5'-phosphosulfate; ATP + adenylyl sulfate <=> ADP + 3'-phosphoadenylyl sulfate
Metals and ions: Mg2+ (in complex with ATP); NaCl (increased activity at high salt conditions, 100 mM)
Activators (+): dithiothreitol
Inhibitors (-): adenosine 5'-phosphosulfate (substrate inhibition)
Ki: 0.048 mM for adenosine 5'-phosphosulfate (pH 8.0, 30°C)
KM: 0.0042 mM for adenosine 5'-phosphosulfate (pH 8.0, 30°C); 0.14 mM for ATP (pH 8.0, 30°C); 0.14 mM for ATP (ATP in form of MgATP2-)
Specific activity: 0.12 µmol/min/mg (pH 8.0. 30°C)
Source tissue: brain
Subunits: dimer (2 * 71000)
Molecular weight: 71000 Da (2 * 71000); 150000 Da (gel filtration)
Cloning: expressed as His-tag fusion protein in Escherichia coli BL21(DE3)
Purification: recombinant enzyme using His-tag

Singh, B.; Schwartz, N.B. Identification and functional characterization of the novel BM-motif in the murine phosphoadenosine phosphosulfate (PAPS) synthetase (2003), J. Biol. Chem., 278, 71-75.
Organisms: Mus musculus
Natural substrates and products: ATP + adenosine 5'-phosphosulfate -> ADP + 3'-phosphoadenosine 5'-phosphosulfate (synthesis of the important sulfate donor 3'-phosphoadenosine 5'-phosphosulfate from ATP and sulfate, enzyme defect causes brachymorphism, a severe growth disorder affecting skeletal elements as well as other physiological processes)
Substrates and products: ATP + adenosine 5'-phosphosulfate -> ADP + 3'-phosphoadenosine 5'-phosphosulfate
Specific activity: 0.000298 µmol/min/mg (wild type activity, specific activities given for all mutant enzymes)
Variants: D87A (almost complete loss of activity); D87E (80% loss of activity); D87R (almost complete loss of activity); D89A (almost complete loss of activity); D89E (75% loss of activity); D89R (almost complete loss of activity); DN89ND (switch mutant, almost complete loss of activity); G88A (less than 30% loss of kinase activity); G88D (almost complete loss of activity); G88R (almost complete loss of activity); K97A (no effect on activity); LD86DL (switch mutant, almost complete loss of activity); N90A (30% loss of kinase activity); N90Q (30% loss of kinase activity); R92A (complete loss of kinase activity)
Cloning: expressed as His-tag fusion protein in Escherichia coli BL21(DE3)
Purification: recombinant protein using His-tag

Harjes, S.; Bayer, P.; Scheidig, A.J. The crystal structure of human PAPS synthetase 1 reveals asymmetry in substrate binding (2005), J. Mol. Biol., 347, 623-635.
Organisms: Homo sapiens
Natural substrates and products: ATP + adenosine 5'-phosphosulfate -> ADP + 3'-phosphoadenosine 5'-phosphosulfate (synthesis of the important sulfate donor 3'-phosphoadenosine 5'-phosphosulfate from ATP and sulfate, decreased activity leads to defects in skeleton)
Substrates and products: ATP + adenosine 5'-phosphosulfate -> ADP + 3'-phosphoadenosine 5'-phosphosulfate
Subunits: dimer (2 * 71000, asymmetric complex, only one monomer is occupied by a bound ATP or ADP, crystal structure analysis)
Molecular weight: 71000 Da (2 * 71000, asymmetric complex, only one monomer is occupied by a bound ATP or ADP, crystal structure analysis)
Crystal structure: hanging drop vapor diffusion method

Sekulic, N.; Konrad, M.; Lavie, A. Structural mechanism for substrate inhibition of the adenosine 5-phosphosulfate kinase domain of human 3-phosphoadenosine 5-phosphosulfate synthetase 1 and its ramifications for enzyme regulation (2007), J. Biol. Chem., 282, 22112-22121.
Organisms: Homo sapiens
Substrates and products: MgATP2- + adenylyl sulfate <=> MgADP- + 3'-phosphoadenylyl sulfate
Metals and ions: EDTA (assay with 0.25 mM EDTA); K+ (assay with 100 mM KCl); Mg2+ (assay with 2.5 mM MgCl2)
Inhibitors (-): adenosine 5'-phosphosulfate (acts as a strong uncompetitive inhibitor of the APS kinase reaction); adenylyl sulfate (adenylyl sulfate acts as a strong uncompetitive inhibitor of the APS kinase reaction)
Ki: for adenylyl sulfate (no inhibition of a deletion mutant lacking the first 50 amino acids of the N-terminus, delta50N); for adenylyl sulfate (no inhibition of mutant R37A); for adenylyl sulfate (no inhibition of mutant R40A); 0.017 mM for adenylyl sulfate (wild type adenylyl sulfate); 0.029 mM for adenylyl sulfate (deletion mutant lacking the first 34 amino acids of the N-terminus, delta34N)
KM: 0.002 mM for adenylyl sulfate (value is below 0.002 for a deletion mutant lacking the first 34 amino acids of the N-terminus, delta34N); 0.002 mM for adenylyl sulfate (value is below 0.002 for wildtype adenylyl sulfate); 0.0032 mM for adenylyl sulfate (mutant R37A); 0.0037 mM for adenylyl sulfate (mutant R40A); 0.0046 mM for adenylyl sulfate (deletion mutant lacking the first 50 amino acids of the N-terminus, delta50N)
kcat: 0.17 s-1 for adenylyl sulfate (mutant R40A); 0.2 s-1 for adenylyl sulfate (deletion mutant lacking the first 50 amino acids of the N-terminus, delta50N); 0.207 s-1 for adenylyl sulfate (mutant R37A); 0.315 s-1 for adenylyl sulfate (deletion mutant lacking the first 34 amino acids of the N-terminus, delta34N); 0.364 s-1 for adenylyl sulfate (wildtype adenylyl sulfate)
Variants: delta34N (deletion mutant lacking the first 34 N-terminal residues from APS kinase domain results in an enzyme with similar kinetic behaviour to the full-length domain); delta50N (deletion mutant lacking the first 50 N-terminal residues from APS kinase domain show no substrate inhibition by adenylyl sulfate and approximately half of the full-length's turnover number, crystal structure reveals an asymmetrical dimer); the results show that the alpha1 Helix constructed by N-terminal residue 35-50 of the APS kinase domain are critical in stabilizing a symmetrical dimer, interactions established by the highly conserved arginines 37 and 40 are indispensable for maintaining substrate inhibition of the APS kinase domain in human PAPSS1; generation of truncated and point mutants of the APS kinase domain that are active but devoid of substrate inhibition. Structural analysis of these mutant enzymes reveals the intrasubunit rearrangements that occur upon substrate binding; R37A (mutant clone shows no substrate inhibition by adenylyl sulfate, mutant is kinetically indistinguishable from deletion mutant delta50N lacking the first N-terminal residues); R40A (mutant clone shows no substrate inhibition by adenylyl sulfate, mutant is kinetically indistinguishable from deletion mutant delta50N lacking the first N-terminal residues)
pH optimum: 7.5 (assay at)
Temperature optimum: 37 °C (assay at)
Crystal structure: crystals are grown at room temperature using hanging drops containing equal volumes of protein and reservoir solution
Cloning: APS kinase domain (amino acids 25-227) of the PAPSS1 coding region are expressed as a GST-fusion protein in Escherichia coli
Purification: protein solutions are applied on Blue-Sepharose columns and further purified by ion-exchange chromatography

Yu, Z.; Lansdon, E.B.; Segel, I.H.; Fisher, A.J. Crystal structure of the bifunctional ATP sulfurylase-APS kinase from the chemolithotrophic thermophile Aquifex aeolicus (2007), J. Mol. Biol., 365, 732-743.
Organisms: Aquifex aeolicus
Crystal structure: crystals are grown by hanging drop vapor diffusion at 25°C in 40% (v/v) ethanol, 1.0% (w/v) PEG 6000, 50 mM sodium acetate and 5 mM MgATP

Sekulic, N.; Dietrich, K.; Paarmann, I.; Ort, S.; Konrad, M.; Lavie, A. Elucidation of the active conformation of the APS-kinase domain of human PAPS synthetase 1 (2007), J. Mol. Biol., 367, 488-500.
Organisms: Homo sapiens
Substrates and products: MgATP2- + adenylyl sulfate <=> MgADP- + 3'-phosphoadenylyl sulfate
Metals and ions: EDTA (assay with 0.25 mM EDTA); K+ (assay with 100 mM KCl); Mg2+ (assay with 2.5 mM MgCl2)
pH optimum: 7.5 (assay at)
Temperature optimum: 37 °C (assay at)
Crystal structure: crystal structures of the PAPSS1 APS-kinase domain in complex with APS and in complex with the products PAPS and ADP are solved, both structures of isolated domain, obtained in different crystal forms, reveal symmetrical dimers
Cloning: the APS-kinase domain (25-227 amino acid resiudes) of the PAPSS1 coding region are expressed as a GST-fusion protein in Escherichia coli BL-21
Purification: protein solution is loaded on a Glutathione-Sepharose Fast Flow column and further purified by gel-filtration chromatography using Superdex 200

Gay, S.C.; Segel, I.H.; Fisher, A.J. Structure of the two-domain hexameric APS kinase from Thiobacillus denitrificans: structural basis for the absence of ATP sulfurylase activity (2009), Acta Crystallogr. Sect. D, 65, 1021-1031.
Organisms: Thiobacillus denitrificans
Substrates and products: MgATP2- + adenosine 5'-phosphosulfate -> MgADP- + 3'-phosphoadenosine 5'-phosphosulfate
Subunits: homohexamer (6 * 60500, calculated, crystall structure analysis)
Molecular weight: 60500 Da (6 * 60500, calculated, crystall structure analysis)
Crystal structure: hanging-drop vapor diffusion method
Cloning: expressed in Escherichia coli BL21(DE3)
Purification: immobilized metal ion affinity chromatography (Ni2+)

Bradley, M.E.; Rest, J.S.; Li, W.H.; Schwartz, N.B. Sulfate activation enzymes: phylogeny and association with pyrophosphatase (2009), J. Mol. Evol., 68, 1-13.
Organisms: Phytophthora infestans T30-4
Substrates and products: adenosine 5'-phosphosulfate + ATP -> 3'-phosphoadenosine 5'-phosphosulfate + ADP
Function: metabolism (sulfate activation pathway)
Cloning: expressed in Escherichia coli BL21-DE3

Mugford, S.; Matthewman, C.; Hill, L.; Kopriva, S. Adenosine-5'-phosphosulfate kinase is essential for Arabidopsis viability (2010), FEBS Lett., 584, 119-123.
Organisms: Arabidopsis thaliana
Substrates and products: ATP + adenosine 5'-phosphosulfate -> ADP + 3'-phosphoadenosine 5'-phosphosulfate; ATP + adenylyl sulfate -> ADP + 3'-phosphoadenylyl sulfate
Function: malfunction (the apk1 apk3 apk4 triple mutant combination is pollen lethal); physiological function (the enzyme is essential for plant reproduction and viability)
Localisation: cytosol (isoform APK3); plastid (isoforms APK4, AK1, and APK2)

Zhang, M.; Ravilious, G.E.; Hicks, L.M.; Jez, J.M.; McCulla, R.D. Redox switching of adenosine-5’-phosphosulfate kinase with photoactivatable atomic oxygen precursors (2012), J. Am. Chem. Soc., 134, 16979-16982.
Organisms: Arabidopsis thaliana
Substrates and products: ATP + adenosine 5'-phosphosulfate -> ADP + 3'-phosphoadenosine 5'-phosphosulfate
Subunits: homodimer (2 * 22000, SDS-PAGE)
Molecular weight: 22000 Da (2 * 22000, SDS-PAGE)
Oxidation stability: generation of atomic oxygen during the photodeoxygenation of 2,8-dihydroxymethyldibenzothiophene S-oxide is capable of oxidizing the enzyme at the regulatory thiol residues

Ravilious, G.E.; Jez, J.M. Nucleotide binding site communication in Arabidopsis thaliana adenosine 5’-phosphosulfate kinase (2012), J. Biol. Chem., 287, 30385-30394.
Organisms: Arabidopsis thaliana
Substrates and products: ATP + adenosine 5'-phosphosulfate -> ADP + 3'-phosphoadenosine 5'-phosphosulfate
Inhibitors (-): adenosine 5'-phosphosulfate
Ki: 0.0328 mM for adenosine 5'-phosphosulfate (mutant enzyme D136N, at pH 7.5 and 17°C); 0.0375 mM for adenosine 5'-phosphosulfate (wild type enzyme, at pH 7.5 and 17°C)
KM: 0.00048 mM for adenosine 5'-phosphosulfate (wild type enzyme, at pH 7.5 and 17°C); 0.0007 mM for adenosine 5'-phosphosulfate (mutant enzyme D136N, at pH 7.5 and 17°C); 0.00092 mM for adenosine 5'-phosphosulfate (mutant enzyme D136A, at pH 7.5 and 17°C)
kcat: 29 s-1 for adenosine 5'-phosphosulfate (mutant enzyme D136A, at pH 7.5 and 17°C); 45 s-1 for adenosine 5'-phosphosulfate (mutant enzyme D136N, at pH 7.5 and 17°C); 272 s-1 for adenosine 5'-phosphosulfate (wild type enzyme, at pH 7.5 and 17°C)
kcat/KM: 31000 mM-1 s-1 for adenosine 5'-phosphosulfate (mutant enzyme D136A, at pH 7.5 and 17°C); 64000 mM-1 s-1 for adenosine 5'-phosphosulfate (mutant enzyme D136N, at pH 7.5 and 17°C); 567000 mM-1 s-1 for adenosine 5'-phosphosulfate (wild type enzyme, at pH 7.5 and 17°C)
Variants: D136A (the mutant displays drastically reduced affinity for adenosine 5'-phosphosulfate compared to the wild type enzyme); D136N (the mutant displays drastically reduced affinity for adenosine 5'-phosphosulfate compared to the wild type enzyme)
Crystal structure: in complex with adenosine 5'-phosphosulfate, hanging drop vapor diffusion method, using 100 mM HEPES, pH 7.25, 200 mM MgCl2, and 15–17.5% (w/v) PEG 2000
Cloning: expressed in Escherichia coli BL21(DE3) cells
Purification: nickel affinity column chromatography and Superdex-200 gel filtration

Ravilious, G.E.; Westfall, C.S.; Jez, J.M. Redox-linked gating of nucleotide binding by the N-terminal domain of adenosine 5’-phosphosulfate kinase (2013), J. Biol. Chem., 288, 6107-6115.
Organisms: Arabidopsis thaliana
Substrates and products: ATP + adenosine 5'-phosphosulfate -> ADP + 3'-phosphoadenosine 5'-phosphosulfate
Inhibitors (-): adenosine 5'-phosphosulfate
Ki: 0.00251 mM for adenosine 5'-phosphosulfate (oxidized wild type enzyme, at pH 7.5 and 17°C); 0.0375 mM for adenosine 5'-phosphosulfate (reduced wild type enzyme, at pH 7.5 and 17°C)
KM: 0.00043 mM for adenosine 5'-phosphosulfate (oxidized wild type enzyme, at pH 7.5 and 17°C); 0.00048 mM for adenosine 5'-phosphosulfate (reduced wild type enzyme, at pH 7.5 and 17°C); 0.00172 mM for adenosine 5'-phosphosulfate (mutant enzyme R93A, at pH 7.5 and 17°C); 0.00263 mM for adenosine 5'-phosphosulfate (N-terminal truncation variant APSKDELTA96, at pH 7.5 and 17°C)
kcat: 14.1 s-1 for adenosine 5'-phosphosulfate (oxidized wild type enzyme, at pH 7.5 and 17°C); 82.3 s-1 for adenosine 5'-phosphosulfate (N-terminal truncation variant APSKDELTA96, at pH 7.5 and 17°C); 136 s-1 for adenosine 5'-phosphosulfate (mutant enzyme R93A, at pH 7.5 and 17°C); 272 s-1 for adenosine 5'-phosphosulfate (reduced wild type enzyme, at pH 7.5 and 17°C)
kcat/KM: 31300 mM-1 s-1 for adenosine 5'-phosphosulfate (N-terminal truncation variant APSKDELTA96, at pH 7.5 and 17°C); 32700 mM-1 s-1 for adenosine 5'-phosphosulfate (oxidized wild type enzyme, at pH 7.5 and 17°C); 189000 mM-1 s-1 for adenosine 5'-phosphosulfate (mutant enzyme R93A, at pH 7.5 and 17°C); 567000 mM-1 s-1 for adenosine 5'-phosphosulfate (reduced wild type enzyme, at pH 7.5 and 17°C)
Variants: the N-terminal truncation variant (APSKDELTA96) is completely insensitive to substrate inhibition by adenosine 5’-phosphosulfate; R93A (the mutant shows reduced catalytic efficiency compared to the wild type enzyme. The mutation modestly reduces kcat by 2fold and increases the Km for adenosine 5‘-phosphosulfate by 3fold)
Cloning: expressed in Escherichia coli BL21(DE3) cells
Purification: nickel affinity column chromatography and Superdex-200 gel filtration

Ravilious, G.E.; Nguyen, A.; Francois, J.A.; Jez, J.M. Structural basis and evolution of redox regulation in plant adenosine-5'-phosphosulfate kinase (2012), Proc. Natl. Acad. Sci. USA, 109, 309-314.
Organisms: Arabidopsis thaliana, Synechocystis sp.
Substrates and products: ATP + adenosine 5'-phosphosulfate -> ADP + 3'-phosphoadenosine 5'-phosphosulfate [Synechocystis sp., Arabidopsis thaliana]
Inhibitors (-): adenosine 5'-phosphosulfate [Arabidopsis thaliana, Synechocystis sp.]
Ki: 0.00251 mM for adenosine 5'-phosphosulfate (oxidized wild type enzyme, at pH 7.5 and 25°C) [Arabidopsis thaliana]; 0.0348 mM for adenosine 5'-phosphosulfate (reduced mutant enzyme C86A/C119A, at pH 7.5 and 25°C) [Arabidopsis thaliana]; 0.0375 mM for adenosine 5'-phosphosulfate (reduced wild type enzyme, at pH 7.5 and 25°C) [Arabidopsis thaliana]; 0.0416 mM for adenosine 5'-phosphosulfate (oxidized mutant enzyme C86A/C119A, at pH 7.5 and 25°C) [Arabidopsis thaliana]
KM: 0.00043 mM for adenosine 5'-phosphosulfate (oxidized wild type enzyme, at pH 7.5 and 25°C) [Arabidopsis thaliana]; 0.00048 mM for adenosine 5'-phosphosulfate (reduced wild type enzyme, at pH 7.5 and 25°C) [Arabidopsis thaliana]; 0.00087 mM for adenosine 5'-phosphosulfate (oxidized mutant enzyme C86A/C119A, at pH 7.5 and 25°C) [Arabidopsis thaliana]; 0.0019 mM for adenosine 5'-phosphosulfate (reduced mutant enzyme C86A/C119A, at pH 7.5 and 25°C) [Arabidopsis thaliana]
kcat: 14.1 s-1 for adenosine 5'-phosphosulfate (oxidized wild type enzyme, at pH 7.5 and 25°C) [Arabidopsis thaliana]; 203 s-1 for adenosine 5'-phosphosulfate (oxidized mutant enzyme C86A/C119A, at pH 7.5 and 25°C) [Arabidopsis thaliana]; 239 s-1 for adenosine 5'-phosphosulfate (reduced mutant enzyme C86A/C119A, at pH 7.5 and 25°C) [Arabidopsis thaliana]; 272 s-1 for adenosine 5'-phosphosulfate (reduced wild type enzyme, at pH 7.5 and 25°C) [Arabidopsis thaliana]
kcat/KM: 32800 mM-1 s-1 for adenosine 5'-phosphosulfate (oxidized wild type enzyme, at pH 7.5 and 25°C) [Arabidopsis thaliana]; 125000 mM-1 s-1 for adenosine 5'-phosphosulfate (reduced mutant enzyme C86A/C119A, at pH 7.5 and 25°C) [Arabidopsis thaliana]; 233000 mM-1 s-1 for adenosine 5'-phosphosulfate (oxidized mutant enzyme C86A/C119A, at pH 7.5 and 25°C) [Arabidopsis thaliana]; 567000 mM-1 s-1 for adenosine 5'-phosphosulfate (reduced wild type enzyme, at pH 7.5 and 25°C) [Arabidopsis thaliana]
Function: physiological function (in Arabidopsis thaliana, the enzyme is essential for reproductive viability) [Synechocystis sp., Arabidopsis thaliana]
Localisation: chloroplast [Arabidopsis thaliana]
Variants: C86A/C119A (the mutant is kinetically similar to the reduced wild type enzyme) [Arabidopsis thaliana]
Crystal structure: APSK isoform 1 in complex with beta,gamma-imidoadenosine-5'-triphosphate, Mg2+, and adenosine 5'-phosphosulfate, hanging drop vapor diffusion method, using 100 mM HEPES, pH 7.5, 200 mM MgCl2, and 15-17.5% (w/v) PEG 2000 [Arabidopsis thaliana]
Cloning: expressed in Escherichia coli BL21(DE3) cells [Synechocystis sp., Arabidopsis thaliana]
Purification: Ni-NTA column chromatography and Superdex-200 gel filtration [Synechocystis sp., Arabidopsis thaliana]

Enzyme: EC 2.7.1.25: adenylyl-sulfate kinase.
Deyrup 1999, Protein: bifunctional 3'-phosphoadenosine 5'-phosphosulfate synthase
Venkatachalam 1999, Protein: PAPSS1 (O43252)
Xu 2000, Protein: isoforms PAPSS 1 and PAPSS 2
Xu 2000, Names used: PAPS 2; PAPSS 1
Lillig 2001, Protein: APK2 (O49196) (APK2 (O49196): APS kinase gene Atakn1; APK2 (O49196): APS kinase gene Atakn2)
Fuda 2002, Protein: PAPSS1 (O54820) (guinea pig) [Cavia porcellus]; isoforms PAPSS 1, PAPSS 2a and 2b [Homo sapiens]
Shen 2002, Protein: NodQ gene [Sinorhizobium meliloti]; pv. oryzae, Philippine race 6, raxQ gene [Xanthomonas oryzae]
Lansdon 2002, Protein: Q12657
Venkatachalam 2003, Protein: PAPSS1 (O54820) (guinea pig, isoenzyme PAPSS 1) [Cavia porcellus]; papss2b (Q802U9) (zebra fish) [Danio rerio]; Papss (Q9VW48) [Drosophila melanogaster]; PAPSS1 (O43252), PAPSS2 (O95340) (PAPSS1 (O43252): PAPSS 1; PAPSS2 (O95340): isoenzyme PAPSS 2; PAPSS2 (O95340): isoenzyme PAPSS 2b, splice variant of PAPSS2, several SNPs and polymorphisms are identified with reference to PAPSS 1 and 2) [Homo sapiens]; isoenzymes PAPS 1 and 2 [Mus musculus]; Q90XY2 (puffer fish) [Takifugu rubripes]; Q27128 [Urechis caupo]
Venkatachalam 2003, Names used: PAPSS 1 [Homo sapiens]
Harjes 2004, Names used: bifunctional enzyme with ATP sulfurylase activity and adenosine phosphosulfate kinase activity, catalyzes the formation of 3'-phosphoadenosine 5'-phosphosulfate from ATP and sulfate; PAPS synthetase (two isoforms, type 1 and 2)
Xu 2003, Protein: PAPSS1 (O43252) (PAPSS1; Caucasian-American and African-American subjects)
Xu 2003, Names used: PAPSS (PAPS synthetase, two isoforms: PAPSS1 and PAPSS2)
Lansdon 2004, Protein: PAPSS1 (O43252) (isoform 1)
Lansdon 2004, Names used: bifunctional enzyme with ATP sulfurylase activity and adenosine phosphosulfate kinase activity, catalyzes the formation of 3'-phosphoadenosine 5'-phosphosulfate from ATP and sulfate
Singh 2003, Names used: bifunctional enzyme with ATP sulfurylase activity and adenosine phosphosulfate kinase activity, catalyzes the formation of 3'-phosphoadenosine 5'-phosphosulfate from ATP and sulfate
Harjes 2005, Protein: PAPSS1 (O43252)
Harjes 2005, Names used: bifunctional enzyme with ATP sulfurylase activity and adenosine phosphosulfate kinase activity, catalyzes the formation of 3'-phosphoadenosine 5'-phosphosulfate from ATP and sulfate
Sekulic 2007a, Protein: PAPSS1 (O43252), PAPSS2 (O95340)
Sekulic 2007a, Names used: 3'-phosphoadenosine 5'-phosphosulfate synthetase1; adenosine 5-phosphosulfate kinase (adenosine 5-phosphosulfate kinase is a domain of human 3-phosphoadenosine 5-phosphosulfate synthetase 1); PAPSS1
Yu 2007, Protein: sat/cysC (O67174)
Yu 2007, Names used: ATP sulfurylase-APS kinase (bifunctional enzyme)
Sekulic 2007b, Names used: 3'-phosphoadenosine 5'-phosphosulfate synthetase1; PAPSS1
Gay 2009, Protein: cysC (Q3SM86)
Gay 2009, Names used: MgATP:APS 3'-phosphotransferase
Bradley 2009, Protein: KSP (B0FWC4)
Bradley 2009, Names used: APS-kinase (part of a triple fusion protein of APS-kinase, ATP-sulfurylase, and pyrophosphatase)
Mugford 2010, Protein: ecotype Columbia
Mugford 2010, Names used: adenosine-5'-phosphosulfate kinase; APK; APK1 (isoform); APK2 (isoform); APK3 (isoform); APK4 (isoform)
Zhang 2012, Names used: adenosine-5’-phosphosulfate kinase; APSK
Ravilious 2012a, Protein: APK1 (Q43295)
Ravilious 2012a, Names used: adenosine 5’-phosphosulfate kinase; adenylyl-sulfate kinase; APS kinase; APSK
Ravilious 2013, Names used: adenosine 5'-phosphosulfate kinase; APSK
Ravilious 2012b, Protein: APK1 (Q43295) [Arabidopsis thaliana]
Ravilious 2012b, Names used: adenosine-5'-phosphosulfate kinase [Arabidopsis thaliana]; adenosine-5-phosphosulfate kinase [Synechocystis sp.]; APSK [Synechocystis sp., Arabidopsis thaliana]